# Streptomycin Action Pathway (SMP0000259, PW000357)

Organism: Homo sapiens
Category: Metabolite Pathway / Drug Action

## Description
Streptomycin (also named Gerox or Agrimycin) is an aminoglycoside antibiotic for the treatment of bacteria infections by inhibiting the synthesis of bacterial proteins. Streptomycin reversibly binds to 16S rRNA and the bacterial 30S ribosomal subunit so that the initiation complex with mRNA couldn't be formed. Binding of streptomycin on 16S rRNA's four nocleotides will lead to misreading of mRNA which result in insertion of incorrect amino acids into polypeptide. Nonfunctional or toxic peptides will lead to nonfunctional monosomes. Aminoglycosides are useful primarily in infections involving aerobic, Gram-negative bacteria, such as Pseudomonas, Acinetobacter, and Enterobacter. In addition, some mycobacteria, including the bacteria that cause tuberculosis, are susceptible to aminoglycosides. Infections caused by Gram-positive bacteria can also be treated with aminoglycosides, but other types of antibiotics are more potent and less damaging to the host. In the past the aminoglycosides have been used in conjunction with penicillin-related antibiotics in streptococcal infections for their synergistic effects, particularly in endocarditis. Aminoglycosides are mostly ineffective against anaerobic bacteria, fungi and viruses.

## Proteins
Bacterial Ribosome (rplS, P0A7K6)

## Metabolites
Adenosine monophosphate; Adenosine triphosphate; Pyrophosphate; Streptomycin

## Reactions and transport
1. Adenosine triphosphate => Adenosine monophosphate + Pyrophosphate

## Regulation
Inhibition (-): Streptomycin inhibits Bacterial Ribosome; Bacterial Ribosome (rplS) [Cytoplasm]; Streptomycin [Cytoplasm]

## Linked pathways
Streptomycin inhibits Bacterial Ribosome